GD1b (cpd03661) in ModelSEED biochemistry

formula C67H111N4O39R, charge -2, mass 1596.0; SMILES *C(=O)N[C@@H](CO[C@@H]1O[C@H](CO)[C@@H](O[C@@H]2O[C@H](CO)[C@H](O[C@@H]3O[C@H](CO)[C@H](O)[C@H](O[C@@H]4O[C@H](CO)[C@H](O)[C@H](O)[C@H]4O)[C@H]3NC(C)=O)[C@H](O[C@]3(C(=O)[O-])C[C@H](O)[C@@H](NC(C)=O)[C@H]([C@H](O)[C@@H](CO)O[C@]4(C(=O)[O-])C[C@H](O)[C@@H](NC(C)=O)[C@H]([C@H](O)[C@H](O)CO)O4)O3)[C@H]2O)[C@H](O)[C@H]1O)[C@H](O)/C=C/CCCCCCCCCCCCC

Synonyms: Gal-beta1->3GalNAc-beta1->4(Neu5Ac-alpha2->8Neu5Ac-alpha2->3)Gal- beta1->4Glc-beta1->1'Cer; Gal-beta1->3GalNAc-beta1->4(Neu5Ac-alpha2->8Neu5Ac-alpha2->3)Gal-beta1->4Glc-beta1->1'Cer; Gal-beta1->3GalNAc-beta1->4(Neu5Ac-alpha2->8Neu5Ac-alpha2->3)LacCer; Ganglioside-GD1b; II3(Neu5Ac)2Gg4Cer; a ganglioside GD1b; ganglioside GD1b (d18:1(4E))

KEGG C06141, G00115, G02755; MetaCyc Ganglioside-GD1b; ChEBI 87785

Formed in:
- UDP-galactose + GD2 <=> UDP + H+ + GD1b (rxn03460, EC 2.4.1.62)
- H2O + GT1b <=> Neu5Ac + GD1b (rxn03467, EC 3.2.1.18)
- CMP-N-acetylneuraminate + GM1 <=> CMP + H+ + GD1b (rxn06759, EC 2.4.99.8)
- H2O + GT1b <=> GD1b + N-Acetyl-alpha-neuraminate (rxn15517, EC 3.2.1.18)
- H2O + GT1b <=> GD1b + N-Acetyl-beta-neuraminate (rxn15518, EC 3.2.1.18)
- UDP-D-galactopyranose + Ganglioside-GD2 <=> UDP + H+ + GD1b (rxn46960)
Consumed in:
- CMP-N-acetylneuraminate + GD1b <=> CMP + H+ + GT1b (rxn03466, EC 2.4.99.2, 2.4.99.4)
- H2O + GD1b <=> Neu5Ac + GM1 (rxn52546)